# Blnk (B cell linker)

Organism: Mus musculus
Source: PhosphoSitePlus regulatory sites

Modified sites with a known effect (4):
- K37 ubiquitylation: GGIMDKIkKLKVKGP | function: molecular association, regulation; ubiquitination | protein binding: 14-3-3 beta (induced) | note: Thr-152 phosphorylation induces BLNK ubiquitination at K37, K38, K42. | PMID 22334673
- K38 ubiquitylation: GIMDKIKkLKVKGPP | function: molecular association, regulation; ubiquitination | protein binding: 14-3-3 beta (induced) | note: Thr-152 phosphorylation induces BLNK ubiquitination at K37, K38, K42. | PMID 22334673
- K42 ubiquitylation: KIKKLKVkGPPSVPR | function: molecular association, regulation; ubiquitination | protein binding: 14-3-3 beta (induced) | note: Thr-152 phosphorylation induces BLNK ubiquitination at K37, K38, K42. | PMID 22334673
- T152 phosphorylation: AKARLAStLPAPNSL | function: molecular association, regulation; ubiquitination | protein binding: 14-3-3 beta (induced) | note: Thr-152 phosphorylation induces BLNK ubiquitination at K37, K38, K42. | PMID 22334673

Protein type: Adaptor/scaffold
UniProt: Q9QUN3
